Transport, vacuolar membrane in Yarrowia lipolytica
Subsystem of iYali, a genome-scale metabolic model of Yarrowia lipolytica. It holds 1 reaction.

reaction | equation | compartment | EC | gene rule | PMID
1-phosphatidyl-1D-myo-inositol 3,5-bisphosphate transport, vacuolar membrane-cytoplasm | 1-phosphatidyl-1D-myo-inositol 3,5-bisphosphate [vacuolar membrane] <-> 1-phosphatidyl-1D-myo-inositol 3,5-bisphosphate [cytoplasm] | several | - | - | -